MNXR170002: reaction in the MetaNetX namespace

Reaction: N-hexadecanoylethanolamine (MNXM107548) + H(+) (MNXM1) + 1-O-(1Z-octadecenyl)-sn-glycero-3-phosphate (MNXM67393) = 1-O-(1Z-octadecenyl)-sn-glycero-3-phospho-N-hexadecanoyl-ethanolamine (MNXM745132) + H2O (WATER)
Mass and charge balanced.
Compounds:
- N-hexadecanoylethanolamine (MNXM107548; chebi:71464), C18H37NO2, charge 0, SMILES CCCCCCCCCCCCCCCC(=O)NCCO
- H(+) (MNXM1; mnx:PROTON), H, charge 1, SMILES [H+]
- 1-O-(1Z-octadecenyl)-sn-glycero-3-phosphate (MNXM67393; chebi:137017), C21H41O6P, charge -2, SMILES CCCCCCCCCCCCCCCC/C=C\OC[C@@H](O)COP(=O)([O-])[O-]
- 1-O-(1Z-octadecenyl)-sn-glycero-3-phospho-N-hexadecanoyl-ethanolamine (MNXM745132; chebi:137009), C39H77NO7P, charge -1, SMILES CCCCCCCCCCCCCCCC/C=C\OC[C@@H](O)COP(=O)([O-])OCCNC(=O)CCCCCCCCCCCCCCC
- H2O (WATER; mnx:WATER), H2O, charge 0, SMILES [H]O[H]

The same reaction in each source database:
- Rhea 53184: 1-O-(1Z-octadecenyl)-sn-glycero-3-phospho-N-hexadecanoyl-ethanolamine + H2O = 1-O-(1Z-octadecenyl)-sn-glycero-3-phosphate + N-hexadecanoylethanolamine + H(+)
